Receptor: LAMA4
Organism: Homo sapiens
Protein name: Laminin subunit alpha-4

Ligands in cell-cell communication lists:
1. DAG1 (Dystroglycan 1): listed by Baccin 2019 (via LIANA), connectomeDB2020; most lists have ligand and receptor the other way round; ECM ligand; PMID 27614294